2-methylpropene degradation (MetaCyc pathway)

9 reactions in ModelSEED biochemistry, ordered through shared intermediates.

1. CoA => 2 Acetyl-CoA
  unnamed reaction, rxn43338
2. 2 Acetyl-CoA <=> CoA + Acetoacetyl-CoA
  Acetyl-CoA:acetyl-CoA C-acetyltransferase, rxn00178; EC 2.3.1.9; dG'0 5.7 +/- 0.6 kcal/mol (openTECR)
3. NAD + (S)-3-Hydroxybutyryl-CoA <=> NADH + H+ + Acetoacetyl-CoA
  (S)-3-Hydroxybutanoyl-CoA:NAD+ oxidoreductase, rxn01451; EC 1.1.1.211, 1.1.1.35; dG'0 2.1 +/- 1.7 kcal/mol (openTECR)
4. NADH + O2 + H+ + 2-methylprop-1-ene => H2O + NAD + 1,2-epoxy-2-methylpropane
  unnamed reaction, rxn46199
5. H2O + 1,2-epoxy-2-methylpropane <=> 2-methyl-1,2-propanediol
  unnamed reaction, rxn48384
6. NAD + 2-methyl-1,2-propanediol <=> NADH + H+ + 2-hydroxy-2-methylpropanal
  unnamed reaction, rxn43568; EC 1.1.1.400; dG'0 6.9 +/- 0.3 kcal/mol (eQuilibrator)
7. H2O + NAD + 2-hydroxy-2-methylpropanal => NADH + 2 H+ + 2-hydroxy-2-methylpropanoate
  unnamed reaction, rxn45916; EC 1.2.1.98; dG'0 -8.6 +/- 0.4 kcal/mol (eQuilibrator)
8. ATP + CoA + 2-hydroxy-2-methylpropanoate <=> PPi + AMP + 2-hydroxy-2-methylpropanoyl-CoA
  unnamed reaction, rxn40616; EC 6.2.1.M4; dG'0 -2.8 +/- 0.4 kcal/mol (eQuilibrator)
9. 2-hydroxy-2-methylpropanoyl-CoA <=> (S)-3-Hydroxybutyryl-CoA
  unnamed reaction, rxn43314; EC 5.4.99.64; dG'0 -0.7 +/- 0.6 kcal/mol (eQuilibrator)

Classes: Alkene Degradation; Carbohydrate Degradation; Degradation/Utilization/Assimilation